BenR - Corynebacteriaceae
Corynebacteriaceae, RegPrecise 3

Biological process: Benzoate degradation
Regulator family: LuxR
Regulator type: Transcription factor
Regulation mode: activator (repressor)
Genomes: Corynebacterium efficiens YS-314 (8 genes); Corynebacterium glutamicum ATCC 13032 (9 genes)
Most common sites: TTTAGGGGGTTCCCTAGT, ATTAGGGAAAAACCTAGG, CCTAGGTTTTTCCCTAAT, CCTAGGAATTCCCCTAAT, TTTAGGGCTATCCCTAGT, ATTAGGGGAATTCCTAGG

Regulated gene orthologs, most conserved first:
- benK (Benzoate transporter, MFS family): 2 of 2 genomes (CE2310, cg2642)
- catA (Protocatechuate 3,4-dioxygenase beta subunit (EC 1.13.11.1)): 2 of 2 genomes (CE2304, cg2636)
- catB (Muconate cycloisomerase (EC 5.5.1.1)): 2 of 2 genomes (CE2303, cg2635)
- catC (Muconolactone isomerase (EC 5.3.3.4)): 2 of 2 genomes (CE2302, cg2634)
- benA (Benzoate 1,2-dioxygenase alpha subunit (EC 1.14.12.10)): 2 of 2 genomes (CE2305, cg2637)
- benB (Benzoate 1,2-dioxygenase beta subunit (EC 1.14.12.10)): 2 of 2 genomes (CE2306, cg2638)
- benC (benzoate dioxygenase, ferredoxin reductase component): 2 of 2 genomes (CE2307, cg2639)
- benD (1,2-dihydroxycyclohexa-3,5-diene-1-carboxylate dehydrogenase (EC 1.3.1.25)): 2 of 2 genomes (CE2308, cg2640)
- benE (Benzoate transporter): 1 of 2 genomes (cg2643)
